methixene
Homo sapiens, Comparative Toxicogenomics Database, MeSH C005111

Methixene results in decreased activity of protein:
- KCNH2 (PMID 28551711)
